Cisd1 (MGI:MGI:1261855)
GO-CAM causal activity model. Organism: Mus musculus.

Annotated activities:
- Cisd1 has iron ion binding [sequence orthology: PMID 17376863]
- Cisd1 acts causally upstream of or within regulation of cellular respiration [mutant phenotype: PMID 17376863]
Other statements:
- Cisd1 (located in mitochondrial outer membrane) [direct assay: PMID 17376863]
- Cisd1 (located in mitochondrion (part of brain)) [high throughput direct assay: PMID 14651853]
- Cisd1 (located in mitochondrion (part of heart)) [high throughput direct assay: PMID 14651853]
- Cisd1 (located in mitochondrion (part of liver)) [high throughput direct assay: PMID 14651853]
- Cisd1 (located in mitochondrion (part of metanephros)) [high throughput direct assay: PMID 14651853]
- Cisd1 (located in mitochondrion) [high throughput direct assay: PMID 18614015]